# BARD1 (BRCA1 associated RING domain 1)

Organism: Homo sapiens
Source: OmniPath curated transcription factor targets

Targets, with the resources that list them (1):
- ESR1 (estrogen receptor 1): TRRUST; PMID 20060929
